Text mining of the figure suggests these Homo sapiens genes: TEC, SHE, EREG

Caption: The ErbB signaling pathway (http://wikipathways.org/index.php/Pathway:WP673) from WikiPathways was extended with TFs, miRNAs and drugs regulating the elements in the pathway. The nodes from the original pathway are coloured in grey, TFs in green, miRNAs in yellow and drugs in purple. 258 TF-gene interactions from ENCODE, 162 miRNA-target interactions from the two validated miRNA-target RegINs (miRTarBase and miRecords) and 138 drug-target interactions from DrugBank were added to the network. The edges are coloured based on the RegIN source, purple and orange for ENCODE (proximal and distal), blue and red for miRTarBase and miRecords, and green for DrugBank.
Paper: CyTargetLinker: A Cytoscape App to Integrate Regulatory Interactions in Network Analysis. Martina Kutmon, et al. PLoS One. 2013;8(12):e82160. PMC3855388, F4
Pathway figure: CyTargetLinker: A Cytoscape App to Integrate Regulatory Interactions in Network Analysis
